Measured equilibrium constants and enthalpies of enzyme-catalysed reactions
dTTP(aq) + D-glucose 1-phosphate(aq) = dTDPglucose(aq) + pyrophosphate(aq)
  Kornfeld S.; Glaser L.; J. Biol. Chem.; 236 1791 (1961). Method: enzymatic assay. Buffer: Tris (0.01 mol dm-3) + HCl.
  - K' 0.67, T 298.15 K, pH 8, rating B

Thermodynamics of the reactions of glucose-1-phosphate thymidylyltransferase (EC 2.7.7.24), NIST TECRDB.